Pathway figure: The proposed working model
Paper: MORC2 regulates DNA damage response through a PARP1-dependent pathway. Lin Zhang, et al. Nucleic Acids Res. 2019 Sep 19;47(16):8502-8520. PMC6895267, F9
Automatic matches of the figure's words to Homo sapiens gene names (unchecked): PARP1, MORC2, NAT10, XRCC1, CHFR
Automatic matches of the figure's words to Mus musculus gene names (unchecked): Parp1, Nat10, Xrcc1, Chfr

Caption: The proposed working model. (A) Upon DNA damage, PARP1 is recruited to DNA lesions and is rapidly activated to catalyze PARylation of MORC2 using NAD+ as substrate. PARylation of MORC2 enhances its chromatin remodeling activities, thereby promoting efficient DNA repair. (B) MORC2 mediates the interaction between PARP1 and NAT10 and thereby promotes NAT10-mediated PARP1 acetylation at K949, which blocks CHFR-mediated ubiquitination and degradation of PARP1. Consequently, MORC2 regulates DNA damage-induced PAR production at the DNA damage sites and subsequent PAR-dependent recruitment of DNA repair proteins with specific PAR-binding motifs (such as XRCC1) to DNA lesions in response to DNA damage; NAD+, nicotinamide adenine dinucleotide.
